1-O-alkylglycero-3-phosphoinositol

SwissLipids class SLM:000001163.
Abbreviation: LPI(O-)
Synonyms: Lysophosphatidylinositol (O-)
Parent class: Monoalkylglycero-3-phosphoinositol
Formula: C9H17O11PR
SMILES: OC1C(O)C(O)C(OP([O-])(=O)OCC(CO([*]))O)C(O)C1O
ChEBI: CHEBI:78873
Subclasses: 1-O-alkyl-sn-glycero-3-phospho-1D-myo-inositol
Lipid structures in the class: 16